Organism: Teredinibacter turnerae (strain ATCC 39867 / T7901)

Member: tRNA-cytidine(32) 2-sulfurtransferase, gene ttcA (TERTU_1210), UniProt C5BRQ7, EC 2.8.1.-
  cytidine(32) in tRNA + S-sulfanyl-L-cysteinyl-[cysteine desulfurase] + AH2 + ATP => 2-thiocytidine(32) in tRNA + L-cysteinyl-[cysteine desulfurase] + A + AMP + diphosphate + H(+) [RHEA:57048]
  Cofactors: Mg(2+), [4Fe-4S] cluster
  Location: Cytoplasm
  Evidence for the pathway: by sequence model

Pathway: tRNA modification in Teredinibacter turnerae (strain ATCC 39867 / T7901).
